Early Life Stress Alters Expression of Glucocorticoid Stress Response Genes and Trophic Factor Transcripts in the Rodent Basal Ganglia
Early Life Stress Alters Expression of Glucocorticoid Stress Response Genes and Trophic Factor Transcripts in the Rodent Basal Ganglia. Cynthia Haidee Tran, et al. Int J Mol Sci. 2022 May;23(10):5333. PMC9141219, F1

Simplified diagram of the glucocorticoid receptor (GR) stress signalling pathway. GR (unfolded) is unable to bind cortisol when bound to Bag1, and release of Bag1 allows GR to bind cortisol with low affinity, whereas Fkbp51 (encoded by Fkbp5) and p23 (encoded by Ptges3) are involved in increasing GR affinity to cortisol by stabilizing the GR heterocomplex into a high affinity state. Furthermore, Fkbp52 (encoded by Fkbp4) dislocates Fkbp51 and facilitates nuclear translocation of the cortisol-bound GR heterocomplex into the nucleus to activate or repress target genes. Thus, higher Fkbp51 would promote GR retention in the cytoplasm, rendering target genes less responsive to stress [,,,]. GR = glucocorticoid receptor; Hsp = heat shock protein.

Text mining of the figure suggests these Homo sapiens genes: BAG1
